MNXR159449: LPS alanyltransferase LPS core Pputida synthesis

Reaction: Glucosyl 1 4 alanyl 2 galactosyl 1 3Hep1 heptosyl 1 3 heptosyl 1 5 kdo2 lipidA (MNXM1092990) + a tRNAAla (MNXM89576) = Glucosyl 1 4 galactosyl 1 3 LPS iner core kt (MNXM1093028) + L-Alanyl-tRNA(Ala) (MNXM741209)
Not balanced or not checked.
Compounds:
- Glucosyl 1 4 alanyl 2 galactosyl 1 3Hep1 heptosyl 1 3 heptosyl 1 5 kdo2 lipidA (MNXM1092990; biggM:galagalicore_kt)
- a tRNAAla (MNXM89576; metacycM:ALA-tRNAs), C28H34N11O21P3*, charge -3, SMILES [*]OP(=O)([O-])OC[C@H]1O[C@@H](N2C=CC(N)=NC2=O)[C@H](O)[C@@H]1OP(=O)([O-])OC[C@H]1O[C@@H](N2C=CC(N)=NC2=O)[C@H](O)[C@@H]1OP(=O)([O-])OC[C@H]1O[C@@H](N2C=NC3=C(N)N=CN=C32)[C@H](O)[C@@H]1O
- Glucosyl 1 4 galactosyl 1 3 LPS iner core kt (MNXM1093028; biggM:ggalicore_kt)
- L-Alanyl-tRNA(Ala) (MNXM741209; biggM:alatrna), C13H18N6O4*, charge 1, SMILES [*]CC1OC(N2C=NC3=C2N=CN=C3N)C(OC(=O)C(C)[NH3+])C1O

The same reaction in each source database:
- BiGG LPSALAT (LPS alanyltransferase LPS core Pputida synthesis): TRNA(Ala) + Glucosyl  1  4  alanyl   2  galactosyl  1 3Hep1  heptosyl  1 3  heptosyl  1 5  kdo2 lipidA = L-Alanyl-tRNA(Ala) + Glucosyl  1  4  galactosyl  1 3  LPS iner core kt
